Tm9sf4: innate immunity interactions
Curated in InnateDB. Organism: Mus musculus.

- Stat4 interacts with Tm9sf4 (transcriptional regulation; Tm9sf4 dna). chromatin immunoprecipitation array, CD4-positive helper T cell, PMID 19710469